Organism: Homo sapiens

Regulation collected from pathway and interaction resources:
- AR (Androgen receptor) regulates transcription of [this gene product] [HTRIdb; PMID 20610535]
- FOXP3 (Forkhead box protein P3) regulates transcription of [this gene product] [HTRIdb; PMID 20554955]

Intercellular roles and location: intracellular

Target: EFCAB12
Identifier: Q6NXP0
Protein name: EF-hand calcium-binding domain-containing protein 12